MNXR163541: 5-amino-1-(5-phospho-beta-D-ribosyl)imidazole formate-lyase (5-hydroxybenzimidazole-forming)

Reaction: Reduced acceptor + 5-amino-1-(5-phospho-beta-D-ribosyl)imidazole + S-adenosyl-L-methionine = 5'-deoxyadenosine + 5-hydroxybenzimidazole + formate + NH4(+) + L-methionine + Acceptor + phosphate
Not balanced or not checked.
Compounds:
- Reduced acceptor (MNXM1102419; keggC:C00030)
- 5-amino-1-(5-phospho-beta-D-ribosyl)imidazole (MNXM1105983; chebi:137981), C8H13N3O7P, charge -1, SMILES NC1=C[NH+]=CN1[C@@H]1O[C@H](COP(=O)([O-])[O-])[C@@H](O)[C@H]1O
- S-adenosyl-L-methionine (MNXM1363767; chebi:59789), C15H23N6O5S, charge 1, SMILES C[S+](CC[C@H]([NH3+])C(=O)[O-])C[C@H]1O[C@@H](N2C=NC3=C2N=CN=C3N)[C@H](O)[C@@H]1O
- 5'-deoxyadenosine (MNXM1103313; chebi:17319), C10H13N5O3, charge 0, SMILES C[C@H]1O[C@@H](N2C=NC3=C2N=CN=C3N)[C@H](O)[C@@H]1O
- 5-hydroxybenzimidazole (MNXM1105097; chebi:137404), C7H6N2O, charge 0, SMILES OC1=CC=C2NC=NC2=C1
- formate (MNXM39; chebi:15740), CHO2, charge -1, SMILES [H]C(=O)[O-]
- NH4(+) (MNXM729302; chebi:28938), H4N, charge 1, SMILES [H][N+]([H])([H])[H]
- L-methionine (MNXM738804; chebi:57844), C5H11NO2S, charge 0, SMILES CSCC[C@H]([NH3+])C(=O)[O-]
- Acceptor (MNXM8975; keggC:C00028)
- phosphate (MNXM9; chebi:43474), HO4P, charge -2, SMILES [H]OP(=O)([O-])[O-]
EC numbers: 4.1.99.23 (5-hydroxybenzimidazole synthase)

The same reaction in each source database:
- KEGG R11919 (5-amino-1-(5-phospho-beta-D-ribosyl)imidazole formate-lyase (5-hydroxybenzimidazole-forming)): Aminoimidazole ribotide + S-Adenosyl-L-methionine + Reduced acceptor <=> 5-Hydroxybenzimidazole + 5'-Deoxyadenosine + L-Methionine + Formate + Ammonia + Orthophosphate + Acceptor
